Curated lipid reactions of one Saccharomyces cerevisiae S288c enzyme (SwissLipids):

- a 1,2-diacyl-sn-glycerol + CDP-choline => a 1,2-diacyl-sn-glycero-3-phosphocholine + CMP + H+ [RHEA:32940]
- 1,2-diacyl-sn-glycerol + CDP-N,N-dimethylethanolamine => CMP(2-) + H+ + 1,2-diacyl-sn-glycero-3-phospho-N,N-dimethylethanolamine [RHEA:33776]

Name of this entry: CPT1 (Cholinephosphotransferase 1, P17898), Saccharomyces cerevisiae S288c.